MNXR129481: amidase

Reaction: Lactoylhydroxamic acid + NH4(+) = lactamide + hydroxylamine
Not balanced or not checked.
Compounds:
- Lactoylhydroxamic acid (MNXM168199; sabiorkM:24963)
- NH4(+) (MNXM729302; chebi:28938), H4N, charge 1, SMILES [H][N+]([H])([H])[H]
- lactamide (MNXM17041; chebi:75144), C3H7NO2, charge 0, SMILES CC(O)C(N)=O
- hydroxylamine (MNXM730229; chebi:15429), H3NO, charge 0, SMILES [H]ON([H])[H]
EC numbers: 3.5.1.4 (amidase)

The same reaction in each source database:
- SABIO-RK 10149: Hydroxylamine + Lactamide = NH3 + Lactoylhydroxamic acid
